An enzyme

Reaction
* serine phosphoethanolamine + H2O = serine + ethanolamine phosphate

Reactions in KEGG
* L-Serine-phosphoethanolamine + H2O <=> L-Serine + Ethanolamine phosphate (R02817)

Substrates
* serine phosphoethanolamine; H2O

Products
* serine; ethanolamine phosphate

Pathways
* Glycerophospholipid metabolism (map00564)

Name of this enzyme: serine-ethanolaminephosphate phosphodiesterase
EC 3.1.4.13
Class: Hydrolases > Acting on ester bonds > Phosphoric-diester hydrolases
Systematic name: serine-phosphoethanolamine ethanolaminephosphohydrolase
Also called: serine ethanolamine phosphodiester phosphodiesterase; SEP diesterase

Comment
* Acts only on those phosphodiesters that have ethanolamine as a component part of the molecule.

History
* EC 3.1.4.13 created 1972, modified 1976

References
* HAGERMAN DD et al. THE ISOLATION AND PROPERTIES OF CHICKEN KIDNEY SERINE ETHANOLAMINE PHOSPHATE PHOSPHODIESTERASE. J Biol Chem 240:1108-12 (1965) PMID:14284710
